gpr179 (ZFIN:ZDB-GENE-120229-1)
GO-CAM causal activity model. Organism: Danio rerio.

Annotated activities:
- gpr179 acts causally upstream of or within visual perception [mutant phenotype: PMID 22325362]